Organism: Homo sapiens
Type: enzyme
EC: 5.2.1.8
Location: Nucleus speckle; Nucleus matrix
General function: Involved in peptidyl-prolyl cis-trans isomerase activity
Specific function: PPIases accelerate the folding of proteins. It catalyzes the cis-trans isomerization of proline imidic peptide bonds in oligopeptides. May be implicated in the folding, transport, and assembly of proteins. May play an important role in the regulation of pre-mRNA splicing
Domains: Pro_isomerase (PF00160)

Associated metabolites
L-Proline (PMID 17139284, 17016423)

Gene Ontology
Function: isomerase activity; cis-trans isomerase activity; peptidyl-prolyl cis-trans isomerase activity; catalytic activity
Process: cellular protein metabolic process; metabolic process; protein folding; protein metabolic process; macromolecule metabolic process

References
PMID 15815621, PMID 15489334, PMID 18669648, PMID 15302935, PMID 17081983, PMID 19413330, PMID 17525332, PMID 17287340, PMID 8973360, PMID 9153302, PMID 15358154

Protein: Peptidyl-prolyl cis-trans isomerase G (gene PPIG, UniProt Q13427, HMDBP10693, locus 2q31.1); also called CARS-Cyp, CARS-cyclophilin, CASP10, Clk-associating RS-cyclophilin, Cyclophilin G, PPIase G, Peptidyl-prolyl isomerase G, Rotamase G, SR-cyclophilin, SR-cyp, SRcyp